KDO2-lipid-A acyloxyacylhydrolase
KEGG reaction R12196

[Equation]
KDO2-lipid A + H2O <=> 3'-O-Deacylated KDO2-lipid A + (R)-3-(Tetradecanoyloxy)tetradecanoic acid

[Compounds]
  H2O (C00001, H2O)
  KDO2-lipid A (C06026, C110H202N2O39P2)
  3'-O-Deacylated KDO2-lipid A (C21992, C82H150N2O36P2)
  (R)-3-(Tetradecanoyloxy)tetradecanoic acid (C22000, C28H54O4)

[Substrate-product pairs]
  KDO2-lipid A / 3'-O-Deacylated KDO2-lipid A (RC00055)
  KDO2-lipid A / (R)-3-(Tetradecanoyloxy)tetradecanoic acid (RC00523)

[Pathways]
  Lipopolysaccharide biosynthesis (map00540)

[Enzymes]
  (EC 3.1.1.-)

[Orthologs]
  lipid A 3-O-deacylase (lpxR, K09953)

[Comment]
  Ca2+ -dependent reaction
